Nuclear pore complex
Organism: Homo sapiens
Complex Portal accession: CPX-873
Also called: NPC

The nuclear pore complex (NPC) is a large assembly embedded in the nuclear envelope of eukaryotic cells. The NPC exclusively mediates all transport between cytoplasm and nucleus. A single NPC in a human cell can transport up to 80 MDa of material within 1 second. The nuclear basket subunits play an active role in transcription, transcriptional memory and chromatin organization by recruiting members of the transcription machinery to the nuclear side of the complex.

Properties: The nuclear pore complex has a hollow cylindrical shape with eight-fold rotational symmetry along the axis perpendicular to the nuclear envelope. The central channel of the pore has a diameter of ~60 nm diameter. The nucleoporin proteins (NUPs) assemble into several sub-complexes that form higher-order structures called spokes. Eight spokes assemble into larger modules: coaxial outer and inner rings form a symmetric core scaffold, which is connected to a membrane ring, a nuclear basket and cytoplasmic RNA export complexes. The scaffold surrounds a central channel that is formed in part by multiple intrinsically disordered Phe-Gly (FG) repeat motifs that extend from nucleoporins termed FG NUPs. These FG motifs mediate selective nucleocytoplasmic transport through specific interactions with nuclear transport factors, which carry their cognate macromolecular cargoes. There are a total of 32 repeating NUP107 subcomplexes (also known as Y subcomplex) consisting of 10 subunits, NUP37, NUP43, NUP85, NUP96, NUP107, NUP133, NUP160, SEC13, SEH1 and ELYS. They are arranged in four rings of 8 subcomplexes, 2 rings each making up the main components of the nuclear and cytoplasmic rings (NR, CR). Within each CR and NR, there are 2 rings of 8, the inner and outer rings. NRs and CRs have an inner diameter of ~84 nm. The inner ring complex (IRC) consists of NUP35, NUP93, NUP155, NUP188 and NUP205. 32 repeated units are arranged in a head-to-tail fashion into two horizontally stacked rings on each side of the NPC, thereby forming a structure composed of four overlapping rings. The trimeric NUP54-NUP58-NUP62 complex is anchored to the IRC via NUP93. The inner ring harbours the central transport channel and diffusion barrier of the NPC, preventing macromolecules larger than ~40 kDa from freely diffusing across the nuclear envelope. NUP358/RBP2, subcomplex NUP62-NUP88-NUP214, AAAS, NUP98, NUP42/CG1, GLE1 and RAE1 localize to the cytoplasmic side and contribute to the cytoplasmic filaments, whereas NUP50, NUP153 and TPR localize to the nuclear side and form the nuclear basket. Nup98 and RAE1 may occur on the cytoplasmic and nuclear side while NUP62 may occur on the cytoplasmic side and the inner channel. Subcomplex NUP62-NUP88-NUP214 also binds the IRC. NDC1, NUP210 and POM121 are transmembrane NUPs while TMEM33 (P57088) is a putative transmembrane NUP. MW 50-112 MDa.

Gene Ontology: nucleocytoplasmic transport (GO:0006913); nuclear pore (GO:0005643); nuclear envelope (GO:0005635)

Components:
- NUP42 (Nucleoporin NUP42, UniProt O15504)
- NUP155 (Nuclear pore complex protein Nup155, UniProt O75694)
- TPR (Nucleoprotein TPR, UniProt P12270)
- NUP214 (Nuclear pore complex protein Nup214, UniProt P35658)
- NUP62 (Nuclear pore glycoprotein p62, UniProt P37198)
- NUP153 (Nuclear pore complex protein Nup153, UniProt P49790)
- RANBP2 (E3 SUMO-protein ligase RanBP2, UniProt P49792)
- NUP98 processed chain (Nuclear pore complex protein Nup98-Nup96, UniProt P52948-PRO_0000019929)
- NUP98 processed chain (Nuclear pore complex protein Nup98-Nup96, UniProt P52948-PRO_0000019930)
- SEC13 (Protein SEC13 homolog, UniProt P55735)
- NUP107 (Nuclear pore complex protein Nup107, UniProt P57740)
- RAE1 (mRNA export factor RAE1, UniProt P78406)
- NUP160 (Nuclear pore complex protein Nup160, UniProt Q12769)
- GLE1 (mRNA export factor GLE1, UniProt Q53GS7)
- NUP188 (Nucleoporin NUP188, UniProt Q5SRE5)
- NUP54 (Nucleoporin p54, UniProt Q7Z3B4)
- NUP93 (Nuclear pore complex protein Nup93, UniProt Q8N1F7)
- NUP43 (Nucleoporin Nup43, UniProt Q8NFH3)
- NUP37 (Nucleoporin Nup37, UniProt Q8NFH4)
- NUP35 (Nucleoporin NUP35, UniProt Q8NFH5)
- NUP210 (Nuclear pore membrane glycoprotein 210, UniProt Q8TEM1)
- NUP133 (Nuclear pore complex protein Nup133, UniProt Q8WUM0)
- AHCTF1 (Protein ELYS, UniProt Q8WYP5)
- NUP205 (Nuclear pore complex protein Nup205, UniProt Q92621)
- SEH1L (Nucleoporin SEH1, UniProt Q96EE3)
- POM121 (Nuclear envelope pore membrane protein POM 121, UniProt Q96HA1)
- NUP88 (Nuclear pore complex protein Nup88, UniProt Q99567)
- NDC1 (Nucleoporin NDC1, UniProt Q9BTX1)
- NUP58 (Nucleoporin p58/p45, UniProt Q9BVL2)
- NUP85 (Nuclear pore complex protein Nup85, UniProt Q9BW27)
- AAAS (Aladin, UniProt Q9NRG9)
- NUP50 (Nuclear pore complex protein Nup50, UniProt Q9UKX7)

PDB structures: 3cqc, 3cqg, 3i4r, 2gro, 2grp, 2pe6, 5ijo, 5ijn, 4jo7, 4jo9, 5a9q, 2grr, 2las, 1z5s, 2grn, 2grq, 3uip
EMDB maps: EMD-2444, EMD-2445, EMD-2443, EMD-3104, EMD-3103, EMD-3105, EMD-3106, EMD-3107
hu.MAP: huMAP3_06517.1, huMAP3_08489.1, huMAP3_04548.1, huMAP3_01708.1, huMAP3_07766.1
Evidence: biological system reconstruction evidence based on inference from background scientific knowledge used in manual assertion (ECO:0005547)
References: PMID 34127448, PMID 35563762, PMID 23090414, PMID 24315095, PMID 27016207, PMID 26416747, PMID 12791264, PMID 27999437